microRNA: hsa-miR-620
Species: Homo sapiens
Database: miRTarBase
Content: experimentally tested microRNA to target interactions; genes are those of the organism named

Repressed targets with strong evidence (2):
- FXN (frataxin): Luciferase reporter assay; PMID 23382970
- PTEN (phosphatase and tensin homolog): Luciferase reporter assay, Western blotting, qRT-PCR (site UCUGGACCAUAUACCAUCUCCAG); PMID 32583575

Weak evidence from HITS-CLIP, PMID 19536157 (5):
BHLHA15, TUBD1, RBM8A, C10orf105, HEATR5A

Weak evidence from HITS-CLIP, PMID 23313552 (6):
- ARID5B (AT-rich interaction domain 5B)
- ATP5MC1 (ATP synthase membrane subunit c locus 1)
- OLA1 (Obg like ATPase 1)
- ORAI2 (ORAI calcium release-activated calcium modulator 2)
- PNPO (pyridoxamine 5'-phosphate oxidase)
- STEEP1 (STING1 ER exit protein 1)

Weak evidence from HITS-CLIP, PMID 23824327 (16):
TMEM170A, H2AC12, DDX19A, CHEK1, PAX5, EEIG2, ZNF550, UMPS, C1orf116, SIK3, RIOK3, GATAD1, BACH2, GRK3, CNOT6, CCS

Weak evidence from HITS-CLIP, PMID 27418678 (9):
SLC24A4 CNDP1 RND2 TEX22 NEUROD1 TRABD2A YAE1 PVR MYO10

Weak evidence from PAR-CLIP, PMID 20371350 (5):
IRF2BP2 LPP DCAF7 DCUN1D3 HNRNPC

Weak evidence from PAR-CLIP, PMID 21572407 (5):
MRPL34 PLPP3 RAB5B UBE2G1 UBXN2A

Weak evidence from PAR-CLIP, PMID 22012620 (3):
- MDM2 (MDM2 proto-oncogene)
- YWHAB (tyrosine 3-monooxygenase/tryptophan 5-monooxygenase activation protein beta)
- TPD52L3 (TPD52 like 3)

Weak evidence from PAR-CLIP, PMID 22100165 (6):
- CENPN (centromere protein N)
- GOLGA8H (golgin A8 family member H)
- GOLGA8J (golgin A8 family member J)
- GOLGA8M (golgin A8 family member M)
- HAL (histidine ammonia-lyase)
- OAS2 (2'-5'-oligoadenylate synthetase 2)

Weak evidence from PAR-CLIP, PMID 23446348 (17):
- ABI2 (abl interactor 2)
- C3orf62 (chromosome 3 open reading frame 62)
- DYRK1A (dual specificity tyrosine phosphorylation regulated kinase 1A)
- FARSB (phenylalanyl-tRNA synthetase subunit beta)
- HNRNPU (heterogeneous nuclear ribonucleoprotein U)
- ITPRIPL1 (ITPRIP like 1)
- KLHL23 (kelch like family member 23)
- MRPS16 (mitochondrial ribosomal protein S16)
- MYPN (myopalladin)
- PIM1 (Pim-1 proto-oncogene, serine/threonine kinase)
- RBM22 (RNA binding motif protein 22)
- SPATA2 (spermatogenesis associated 2)
- TIMELESS (timeless circadian regulator)
- TUBB2A (tubulin beta 2A class IIa)
- YWHAQ (tyrosine 3-monooxygenase/tryptophan 5-monooxygenase activation protein theta)
- ZNF250 (zinc finger protein 250)
- ZRSR2P1 (ZRSR2 pseudogene 1)

Weak evidence from PAR-CLIP, PMID 23592263 (18):
PRRC2B, MTDH, CYP4A11, CYP2C19, SHISA6, STIM1, TNRC18P2, PDE4DIP, GDF5-AS1, REST, HRK, CYP4A22, ARL14EP, AHCYL2, ZNFX1, CHD7, PLXND1, LRPPRC

Weak evidence from PAR-CLIP, PMID 26701625 (13):
- TUBB (tubulin beta class I)
- APLP2 (amyloid beta precursor like protein 2)
- MALL (mal, T cell differentiation protein like)
- CGN (cingulin)
- FAT3 (FAT atypical cadherin 3)
- GPR183 (G protein-coupled receptor 183)
- TMEM41B (transmembrane protein 41B)
- TNFRSF10A (TNF receptor superfamily member 10a)
- ITM2C (integral membrane protein 2C)
- RNF40 (ring finger protein 40)
- AFMID (arylformamidase)
- ONECUT3 (one cut homeobox 3)
- SLC9A7 (solute carrier family 9 member A7)

Weak evidence from PAR-CLIP, PMID 27292025 (3):
- ELK4 (ETS transcription factor ELK4)
- FAM184B (family with sequence similarity 184 member B)
- P2RY10 (P2Y receptor family member 10)
